One subsystem of OptFlux repository model iAK692, a genome-scale metabolic model of an organism that the file does not name: 2 reactions.

1. Proton transport via diffusion (extracellular to periplasm)
   H+ [cytosol] ⇌ H+ [extra_organism]

Boundary reactions, extra_organism, both ways: H+.

Subsystem: Proton transport